4-Methylaminobutanal (cpd07859) in ModelSEED biochemistry

formula C5H12NO, charge 1, mass 102.0; SMILES C[NH2+]CCCC=O; InChIKey PJZBKCVVFPTFAW-UHFFFAOYSA-O

Synonyms: N-methylaminobutanal

KEGG C10974; MetaCyc CPD-7993

Formed in:
- H2O + O2 + N-Methylputrescine => NH3 + H2O2 + 4-Methylaminobutanal (rxn03639, EC 1.4.3.21, 1.4.3.22)
Consumed in:
- 4-Methylaminobutanal => H2O + 1-Methylpyrrolinium (rxn03640)